Reaction: dTDP-alpha-D-mycaminose:tylactone 5-O-beta-D-mycaminosyltransferase
KEGG reaction R06450

Equation:
Tylactone + dTDP-D-mycaminose <=> 5-O-beta-D-Mycaminosyltylactone + dTDP

Compounds:
- dTDP (C00363, C10H16N2O11P2)
- dTDP-D-mycaminose (C11933, C18H31N3O14P2)
- Tylactone (C12000, C23H38O5)
- 5-O-beta-D-Mycaminosyltylactone (C12001, C31H53NO8)

Substrate-product pairs:
- dTDP / dTDP-D-mycaminose (RC00005)
- Tylactone / 5-O-beta-D-Mycaminosyltylactone (RC00049)

Pathways:
- Biosynthesis of 12-, 14- and 16-membered macrolides (map00522)
- Metabolic pathways (map01100)
- Biosynthesis of secondary metabolites (map01110)

Modules:
- Tylosin biosynthesis, methylmalonyl-CoA + malonyl-CoA => tylactone => tylosin (M00773)

Enzymes:
- tylactone mycaminosyltransferase (EC 2.4.1.316)

Orthologs:
- tylactone mycaminosyltransferase (tylMII, K15989)
- tylactone mycaminosyltransferase auxiliary protein (tylMIII, K15990)

Cross-references:
- RHEA: 21471
